A compound

## Properties
- Formula: C6H9NOS
- Exact mass: 143.0405
- Mol weight: 143.21

## Reactions
- Thiamine + H2O <=> 4-Amino-5-hydroxymethyl-2-methylpyrimidine + this compound + H+ (R02133, EC 3.5.99.2)
- D-Glyceraldehyde 3-phosphate + Pyruvate <=> this compound (R02721)
- Thiamine + Pyridine <=> Heteropyrithiamine + this compound (R02863, EC 2.5.1.2)
- ATP + this compound <=> ADP + 4-Methyl-5-(2-phosphooxyethyl)thiazole (R04448, EC 2.7.1.50)

## Pathways
- Thiamine metabolism (map00730)
- Metabolic pathways (map01100)
- Biosynthesis of cofactors (map01240)

## Modules
- Thiamine salvage pathway, HMP/HET => TMP (M00899)

## Classification
- Phytochemical compounds > Alkaloids > Alkaloids derived from tyrosine > Thiazole alkaloids

This compound is 5-(2-Hydroxyethyl)-4-methylthiazole.
KEGG compound C04294
Also called: 4-Methyl-5-(2'-hydroxyethyl)-thiazole; 4-Methyl-5-(2-hydroxyethyl)thiazole; HET

## Cross-references
- CAS: 137-00-8
- PubChem: 6954
- ChEBI: 17957
- KNApSAcK: C00007610
- PDB-CCD: TZE[PDBj]
- J-GLOBAL: J5.626J
